Post-Translational Regulation of Beta-Catenin Protein by Notch.Notch can negatively regulate active Beta-catenin levels in a non-canonical fashion
Non-Canonical Notch Signaling: Emerging Role and Mechanism. Peter Andersen, et al. Trends Cell Biol. ;22(5):257-265. PMC3348455, Figure 1

Post-Translational Regulation of β-Catenin Protein by Notch.Notch can negatively regulate active β-catenin levels in a non-canonical fashion. In the presence of Wnts, membrane-bound Notch forms a complex with active β-catenin and degrades active β-catenin through an endo-lysosomal pathway. The degradation is independent of GSK3β-dependent destruction complex. Whether Notch is recycled back to the membrane is unclear. NICD can also regulate active β-catenin levels in a similar mechanism, but it is unknown whether endogenously processed NICD regulates active β-catenin protein. Protein interactions can be either direct or indirect.
